A drug group

[Class]
* Cardiovascular agent
* DG01466  Adrenergic receptor antagonist
* DG03180  alpha1 and beta-Adrenergic receptor antagonist
* DG03231  Antihypertensive
* DG03180  alpha1 and beta-Adrenergic receptor antagonist

Name of this drug group: Labetalol
KEGG drug group DG00320

[Members]
* D08106  Labetalol (INN)
* D00600  Labetalol hydrochloride (JP19/USP)  <JP/US>

[Comment]
* ATC code: C07AG01
